Organism: Saccharomyces cerevisiae S288C
EC: 2.4.1.117
Location: Endoplasmic reticulum membrane; Single-pass type II membrane protein.
General function: Cell wall/membrane/envelope biogenesis
Specific function: UDP-glucose + dolichyl phosphate = UDP + dolichyl beta-D-glucosyl phosphate

Pathways:
N-Glycan biosynthesis (PW002501); N-Glycan biosynthesis (ec00510)

Reactions:
Uridine diphosphate glucose + Dolichol phosphate => Uridine 5'-diphosphate + Dolichyl b-D-glucosyl phosphate

Metabolites:
Uridine diphosphate glucose; Dolichyl b-D-glucosyl phosphate; Uridine 5'-diphosphate; Dolichol phosphate; Dolichol-20

References:
PMID 8076653, PMID 9169875, PMID 14562106

Protein: Dolichyl-phosphate beta-glucosyltransferase (ALG5, YPL227C, UniProt P40350); also called DolP-glucosyltransferase, Asparagine-linked glycosylation protein 5